Pathway: IMP biosynthesis via de novo pathway
Organism: Allochromatium vinosum (strain ATCC 17899 / DSM 180 / NBRC 103801 / NCIMB 10441 / D) (Chromatium vinosum)

Class: Purine metabolism

Sub-pathway: 5-formamido-1-(5-phospho-D-ribosyl)imidazole-4-carboxamide from 5-amino-1-(5-phospho-D-ribosyl)imidazole-4-carboxamide (10-formyl THF route)
Step 1 of 1: Bifunctional purine biosynthesis protein PurH, gene purH (Alvin_0822), UniProt Q46480, EC 2.1.2.3, 3.5.4.10
  (6R)-10-formyltetrahydrofolate + 5-amino-1-(5-phospho-beta-D-ribosyl)imidazole-4-carboxamide = 5-formamido-1-(5-phospho-D-ribosyl)imidazole-4-carboxamide + (6S)-5,6,7,8-tetrahydrofolate [RHEA:22192]
  IMP + H2O = 5-formamido-1-(5-phospho-D-ribosyl)imidazole-4-carboxamide [RHEA:18445]
  Evidence for the pathway: by sequence model

Sub-pathway: IMP from 5-formamido-1-(5-phospho-D-ribosyl)imidazole-4-carboxamide
Step 1 of 1: Bifunctional purine biosynthesis protein PurH, gene purH (Alvin_0822), UniProt Q46480, EC 2.1.2.3, 3.5.4.10
  (6R)-10-formyltetrahydrofolate + 5-amino-1-(5-phospho-beta-D-ribosyl)imidazole-4-carboxamide = 5-formamido-1-(5-phospho-D-ribosyl)imidazole-4-carboxamide + (6S)-5,6,7,8-tetrahydrofolate [RHEA:22192]
  IMP + H2O = 5-formamido-1-(5-phospho-D-ribosyl)imidazole-4-carboxamide [RHEA:18445]
  Evidence for the pathway: by sequence model

Sub-pathway: N(1)-(5-phospho-D-ribosyl)glycinamide from 5-phospho-alpha-D-ribose 1-diphosphate
Step 2 of 2: Phosphoribosylamine--glycine ligase, gene purD (Alvin_0820), UniProt Q46482, EC 6.3.4.13
  5-phospho-beta-D-ribosylamine + glycine + ATP = N(1)-(5-phospho-beta-D-ribosyl)glycinamide + ADP + phosphate + H(+) [RHEA:17453]
  Cofactors: Mg(2+), Mn(2+)
